MNXR158478: Very-Long-Chain Enoyl Coenzyme A Reductase

Reaction: nonadecanoyl-CoA + NADP(+) = H(+) + NADPH + (2E)-Nonadecenoyl Coenzyme A
Mass and charge balanced.

The same reaction in each source database:
- BiGG HMR_2262 (Very-Long-Chain Enoyl Coenzyme A Reductase): Nicotinamide adenine dinucleotide phosphate + Nonadecanoyl Coenzyme A = H+ + Nicotinamide adenine dinucleotide phosphate - reduced + (2E)-Nonadecenoyl Coenzyme A
- VMH HMR_2262: h + Nicotinamide adenine dinucleotide phosphate - reduced + (2E)-Nonadecenoyl Coenzyme A => Nicotinamide adenine dinucleotide phosphate + Nonadecanoyl Coenzyme A
